Relations of Homo sapiens LINC02372 in Comparative Toxicogenomics Database, through Pathway Commons

LINC02372 is affected by malathion [PMID 37047231]; permethrin [PMID 37047231].